Data on one enzyme class from the literature (BRENDA)
Reaction: dimethylallyl diphosphate + 4-hydroxyphenylpyruvate = diphosphate + 3-dimethylallyl-4-hydroxyphenylpyruvate
Natural substrates and products in Streptomyces niveus: dimethylallyl diphosphate + 4-hydroxyphenylpyruvate -> diphosphate + 3-dimethylallyl-4-hydroxyphenylpyruvate [Ozaki 2009, Ni 2020, Ni 2019]
Substrates and products in Streptomyces niveus: dimethylallyl diphosphate + 1,6-dihydroxynaphthalene -> diphosphate + 1-O-dimethylallyl-1,6-dihydroxynaphthalene (49.8% yield) [Ozaki 2009]; dimethylallyl diphosphate + 2,7-dihydroxynaphthalene -> diphosphate + 1-dimethylallyl-2,7-dihydroxynaphthalene (31% yield) [Ozaki 2009]; dimethylallyl diphosphate + 4-coumarate -> diphosphate + 4-O-dimethylallylcoumarate (16.8% yield) [Ozaki 2009]; dimethylallyl diphosphate + 4-coumarate -> diphosphate + 4-O-dimethylallylcoumarate (34.4% yield) [Ozaki 2009]; dimethylallyl diphosphate + apigenin -> diphosphate + 3'-C-dimethylallyl apigenin (7.6% yield) [Ozaki 2009]; dimethylallyl diphosphate + caffeate -> diphosphate + 3-O,4-O-bis-(dimethylallyl)caffeate (20% yield) [Ozaki 2009]; dimethylallyl diphosphate + caffeate -> diphosphate + 3-O-(dimethylallyl)caffeate (17.3% yield) [Ozaki 2009]; dimethylallyl diphosphate + caffeate -> diphosphate + 4-O-(dimethylallyl)caffeate (26.1% yield) [Ozaki 2009]; dimethylallyl diphosphate + naringenin -> diphosphate + 3'-C-dimethylallyl naringenin (87.2% yield) [Ozaki 2009]; dimethylallyl diphosphate + naringenin -> diphosphate + 4'-O-dimethylallyl naringenin (11.1% yield) [Ozaki 2009]; dimethylallyl diphosphate + resveratrol -> diphosphate + 3'-dimethylallyl resveratrol (12.3% yield) [Ozaki 2009]; no activity with olivetol, less than 5% yield with genistein, daidzein and 1,3-dihydroxynaphthalene [Ozaki 2009]; dimethylallyl diphosphate + menadione hydroquinol -> diphosphate + vitamin MK1 [Ni 2020]
Metals and ions in Streptomyces niveus: magnesium-independent prenyltransferase [Ozaki 2009]; Mg2+ (2.5 mM used in assay conditions) [Ni 2020]; the enzyme is independent of metal ions [Ni 2020]
Inhibitors (-) in Streptomyces niveus: even in the presence of 5mM EDTA, NovQ possessed full enzymatic activity [Ozaki 2009]; menadione hydroquinol (the relative activity is drastically decreased when the reaction system is supplemented with more than 1.5 mM of menadione hydroquinol. 3 mM menadione hydroquinol almost absolutely inhibits the prenylation by precipitating the enzyme in the reaction system) [Ni 2020]; nearly full activity is obtained in the presence of 10 mM EDTA [Ni 2020]
KM in Streptomyces niveus: 0.0151 mM for 4-hydroxyphenylpyruvate (pH 7.5, 30°C) [Ozaki 2009]; 0.0333 mM for dimethylallyl diphosphate (pH 7.5, 30°C) [Ozaki 2009]; 0.1044 mM for menadione hydroquinol (mutant enzyme E281R, at pH 8.0 and 32°C) [Ni 2020]; 0.1537 mM for menadione hydroquinol (mutant enzyme E281Q, at pH 8.0 and 32°C) [Ni 2020]; 0.1737 mM for menadione hydroquinol (wild type enzyme, at pH 8.0 and 32°C) [Ni 2020]; 0.2106 mM for menadione hydroquinol (mutant enzyme E281M, at pH 8.0 and 32°C) [Ni 2020]; 0.2181 mM for menadione hydroquinol (mutant enzyme E281K, at pH 8.0 and 32°C) [Ni 2020]; 0.2933 mM for menadione hydroquinol (mutant enzyme E281V, at pH 8.0 and 32°C) [Ni 2020]; 0.3623 mM for menadione hydroquinol (mutant enzyme E281A, at pH 8.0 and 32°C) [Ni 2020]; 0.4097 mM for menadione hydroquinol (mutant enzyme E281S, at pH 8.0 and 32°C) [Ni 2020]; 0.4799 mM for menadione hydroquinol (mutant enzyme E281T, at pH 8.0 and 32°C) [Ni 2020]; 0.5202 mM for menadione hydroquinol (mutant enzyme E281D, at pH 8.0 and 32°C) [Ni 2020]
kcat in Streptomyces niveus: 0.083 s-1 for dimethylallyl diphosphate (pH 7.5, 30°C) [Ozaki 2009]; 0.083 s-1 for 4-hydroxyphenylpyruvate (pH 7.5, 30°C) [Ozaki 2009]; 0.003 s-1 for menadione hydroquinol (mutant enzyme E281R, at pH 8.0 and 32°C) [Ni 2020]; 0.005 s-1 for menadione hydroquinol (mutant enzyme E281A, at pH 8.0 and 32°C) [Ni 2020]; 0.014 s-1 for menadione hydroquinol (mutant enzyme E281S, at pH 8.0 and 32°C) [Ni 2020]; 0.022 s-1 for menadione hydroquinol (mutant enzyme E281K, at pH 8.0 and 32°C) [Ni 2020]; 0.026 s-1 for menadione hydroquinol (mutant enzyme E281T, at pH 8.0 and 32°C) [Ni 2020]; 0.038 s-1 for menadione hydroquinol (mutant enzyme E281V, at pH 8.0 and 32°C) [Ni 2020]; 0.038 s-1 for menadione hydroquinol (wild type enzyme, at pH 8.0 and 32°C) [Ni 2020]; 0.039 s-1 for menadione hydroquinol (mutant enzyme E281M, at pH 8.0 and 32°C) [Ni 2020]; 0.045 s-1 for menadione hydroquinol (mutant enzyme E281D, at pH 8.0 and 32°C) [Ni 2020]; 0.083 s-1 for menadione hydroquinol (mutant enzyme E281Q, at pH 8.0 and 32°C) [Ni 2020]
kcat/KM in Streptomyces niveus: 0.014 mM-1 s-1 for menadione hydroquinol (mutant enzyme E281A, at pH 8.0 and 32°C) [Ni 2020]; 0.029 mM-1 s-1 for menadione hydroquinol (mutant enzyme E281R, at pH 8.0 and 32°C) [Ni 2020]; 0.054 mM-1 s-1 for menadione hydroquinol (mutant enzyme E281T, at pH 8.0 and 32°C) [Ni 2020]; 0.064 mM-1 s-1 for menadione hydroquinol (mutant enzyme E281S, at pH 8.0 and 32°C) [Ni 2020]; 0.087 mM-1 s-1 for menadione hydroquinol (mutant enzyme E281D, at pH 8.0 and 32°C) [Ni 2020]; 0.1 mM-1 s-1 for menadione hydroquinol (mutant enzyme E281K, at pH 8.0 and 32°C) [Ni 2020]; 0.13 mM-1 s-1 for menadione hydroquinol (mutant enzyme E281V, at pH 8.0 and 32°C) [Ni 2020]; 0.185 mM-1 s-1 for menadione hydroquinol (mutant enzyme E281M, at pH 8.0 and 32°C) [Ni 2020]; 0.219 mM-1 s-1 for menadione hydroquinol (wild type enzyme, at pH 8.0 and 32°C) [Ni 2020]; 0.54 mM-1 s-1 for menadione hydroquinol (mutant enzyme E281Q, at pH 8.0 and 32°C) [Ni 2020]
Expression in Streptomyces niveus: up-regulated (the enzyme expression increases by 36% when 2% (v/v) methanol is added every 24 h) [Wu 2018]
Variants in Streptomyces niveus: E281A (the mutant shows about 10% activity compared to the wild type enzyme) [Ni 2020]; E281D (the mutant shows about 78% activity compared to the wild type enzyme) [Ni 2020]; E281K (the mutant shows about 60% activity compared to the wild type enzyme) [Ni 2020]; E281M (the mutant shows about 98% activity compared to the wild type enzyme) [Ni 2020]; E281Q (the mutant shows 205% activity compared to the wild type enzyme) [Ni 2020]; E281R (the mutant shows about 5% activity compared to the wild type enzyme) [Ni 2020]; E281S (the mutant shows about 30% activity compared to the wild type enzyme) [Ni 2020]; E281T (the mutant shows about 40% activity compared to the wild type enzyme) [Ni 2020]; E281V (the mutant shows about 78% activity compared to the wild type enzyme) [Ni 2020]
Subunits in Streptomyces niveus: monomer (1 * 40000, SDS-PAGE) [Ozaki 2009]; x * 40000, SDS-PAGE [Ni 2019]
Molecular weight in Streptomyces niveus: 40000 Da (gel filtration) [Ozaki 2009]
pH optimum in Streptomyces niveus: 7.5 (assay at) [Ozaki 2009]; 8 [Ni 2020]
Temperature optimum in Streptomyces niveus: 30 °C (assay at) [Ozaki 2009]; 32 °C [Ni 2020]
Cloning in Streptomyces niveus: overexpressed in Escherichia coli as an N-terminal His8-tagged protein [Ozaki 2009]; expressed in Escherichia coli BL21(DE3) cells [Ni 2020]; expressed in Escherichia coli BL21(DE3) and Rosetta(DE3) cells [Ni 2019]; expressed in Pichia pastoris Gpn12 cells [Wu 2018]
Purification in Streptomyces niveus: Ni-NTA resin column chromatography [Ni 2019]
Application in Streptomyces niveus: synthesis (NovQ is capable of catalyzing the transfer of a dimethylallyl group to both phenylpropanoids, such as p-coumaric acid and caffeic acid, and the B-ring of flavonoids. NovQ can serve as a useful biocatalyst for the synthesis of prenylated phenylpropanoids and prenylated flavonoids) [Ozaki 2009]
Natural substrates and products in Streptomyces roseochromogenus subsp. oscitans: dimethylallyl diphosphate + 4-hydroxyphenylpyruvate -> diphosphate + 3-dimethylallyl-4-hydroxyphenylpyruvate (involved in the synthesis of the prenylated hydroxybenzoate moiety of the antibiotic clorobiocin, specifically catalyzing the attachment of a dimethylallyl moiety to 4-hydroxyphenylpyruvate) [Metzger 2010]; dimethylallyl diphosphate + 4-hydroxyphenylpyruvate -> diphosphate + 3-dimethylallyl-4-hydroxyphenylpyruvate (the enzyme is involved in the biosynthesis of the 3-dimethylallyl-4-hydroxyphenylpyruvate moiety of the aminocoumarin antibiotic clorobiocin) [Pojer 2003]; dimethylallyl diphosphate + 4-hydroxyphenylpyruvate -> diphosphate + 3-dimethylallyl-4-hydroxyphenylpyruvate [Araya-Cloutier 2017]
Substrates and products in Streptomyces roseochromogenus subsp. oscitans: dimethylallyl diphosphate + 4-hydroxyphenylpyruvate -> diphosphate + 3-dimethylallyl-4-hydroxyphenylpyruvate [Metzger 2010]; dimethylallyl diphosphate + 4-hydroxyphenylpyruvate -> diphosphate + 3-dimethylallyl-4-hydroxyphenylpyruvate (the enzyme is specific for 4-hydroxyphenylpyruvate. CloQ does not accept prephenic acid, 4-hydroxybenzoate or 4-hydroxybenzaldehyde or as substrate. When dimethylallyl diphosphate is replaced with isopentenyl diphosphate or geranyl diphosphate, no product formation is observed) [Pojer 2003]; dimethylallyl diphosphate + 3'-hydroxydaidzein -> ? (2% conversion) [Araya-Cloutier 2017]; dimethylallyl diphosphate + 4'-hydroxy-6-methoxyflavone -> ? (1% conversion) [Araya-Cloutier 2017]; dimethylallyl diphosphate + 4'-hydroxy-7-methoxyflavone -> ? (2% conversion) [Araya-Cloutier 2017]; dimethylallyl diphosphate + 4'-hydroxy-7-methoxyflavone -> diphosphate + 2-[4-hydroxy-3-(3-methylbut-2-en-1-yl)phenyl]-7-methoxy-4H-chromen-4-one + 7-methoxy-2-[4-[(3-methylbut-2-en-1-yl)oxy]phenyl]-4H-chromen-4-one (2% conversion) [Araya-Cloutier 2017]; dimethylallyl diphosphate + 4-hydroxyphenylpyruvate -> diphosphate + 3-dimethylallyl-4-hydroxyphenylpyruvate (84% conversion) [Araya-Cloutier 2017]; dimethylallyl diphosphate + 7,4'-dihydroxyflavone -> ? (4% conversion) [Araya-Cloutier 2017]; dimethylallyl diphosphate + coumestrol -> ? (1% conversion) [Araya-Cloutier 2017]; dimethylallyl diphosphate + daidzein -> ? (less than 1% conversion) [Araya-Cloutier 2017]; dimethylallyl diphosphate + equol -> ? (8% conversion) [Araya-Cloutier 2017]; dimethylallyl diphosphate + equol -> diphosphate + 3-[4-hydroxy-3-(3-methylbut-2-en-1-yl)phenyl]-3,4-dihydro-2H-chromen-7-ol + 3-(4-hydroxyphenyl)-6-(3-methylbut-2-en-1-yl)-3,4-dihydro-2H-chromen-7-ol (2% conversion) [Araya-Cloutier 2017]; dimethylallyl diphosphate + genistein -> ? (less than 1% conversion) [Araya-Cloutier 2017]; dimethylallyl diphosphate + luteolin -> ? (3% conversion) [Araya-Cloutier 2017]; dimethylallyl diphosphate + resveratrol -> ? (2% conversion) [Araya-Cloutier 2017]; the enzyme shows no activity with isoflavone and glycitein [Araya-Cloutier 2017]
Metals and ions in Streptomyces roseochromogenus subsp. oscitans: Mg2+-independent enzyme [Metzger 2010]; Ca2+ (the addition of Ca2+ (2.5 mM) instead of Mg2+ results in 70% of the activity obtained with Mg2+) [Pojer 2003]; Mg2+ (activates, 2.5 mM is the most effecive concentration. In the absence of divalent cations and in the presence of 5 mM EDTA, the enzyme retains 25% of its original activity. The enzyme is not dependent on the presence of Mg2+) [Pojer 2003]; both the zinc and the magnesium contents are below 0.1 mol per mol of CloQ [Pojer 2003]; Mg2+ (7 mM used in assay conditions) [Araya-Cloutier 2017]
KM in Streptomyces roseochromogenus subsp. oscitans: 0.016 mM for 4-hydroxyphenylpyruvate (pH 7.5, 30°C, wild-type enzyme) [Metzger 2010]; 0.025 mM for dimethylallyl diphosphate (pH 7.5, 30°C, wild-type) [Metzger 2010]; 0.025 mM for 4-hydroxyphenylpyruvate (pH 7.5, 30°C, C215 mutant enzyme) [Metzger 2010]; 0.025 mM for 4-hydroxyphenylpyruvate (pH 7.5, 30°C) [Pojer 2003]; 0.035 mM for dimethylallyl diphosphate (pH 7.5, 30°C) [Pojer 2003]
kcat in Streptomyces roseochromogenus subsp. oscitans: 0.151 s-1 for 4-hydroxyphenylpyruvate (pH 7.5, 30°C, C215 mutant enzyme) [Metzger 2010]; 0.159 s-1 for 4-hydroxyphenylpyruvate (pH 7.5, 30°C, wild-type enzyme) [Metzger 2010]; 0.253 s-1 for dimethylallyl diphosphate (pH 7.5, 30°C, wild-type) [Metzger 2010]
kcat/KM in Streptomyces roseochromogenus subsp. oscitans: 6.04 mM-1 s-1 for 4-hydroxyphenylpyruvate (pH 7.5, 30°C, C215 mutant enzyme) [Metzger 2010]; 9.94 mM-1 s-1 for 4-hydroxyphenylpyruvate (pH 7.5, 30°C, wild-type enzyme) [Metzger 2010]; 10.12 mM-1 s-1 for dimethylallyl diphosphate (pH 7.5, 30°C, wild-type) [Metzger 2010]
Function in Streptomyces roseochromogenus subsp. oscitans: malfunction (cloQ-defective mutant of the clorobiocin producer Streptomyces roseochromogenes, which is blocked in the biosynthesis of the prenylated 4-hydroxybenzoic acid moiety of clorobiocin produces three new antibiotics, vanillobiocin, isovanillobiocin and declovanillobiocin. The isolated compounds are similar to clorobiocin, but contain vanillic acid as the acyl component instead of the prenylated 4-hydroxybenzoic acid present in clorobiocin. Isovanillobiocin differs from vanillobiocin by the position of the pyrrole unit attached to the sugar moiety of the antibiotic. Declovanillobiocin lacks the chlorine atom at the aminocoumarin ring. All three compounds have lower antibiotic activity against Bacillus subtilis than clorobiocin) [Freitag 2004]; physiological function (involved in the synthesis of the prenylated hydroxybenzoate moiety of the antibiotic clorobiocin, specifically catalyzing the attachment of a dimethylallyl moiety to 4-hydroxyphenylpyruvate) [Metzger 2010]; physiological function (the enzyme is involved in the biosynthesis of the 4-hydroxy-3-dimethylallylphenylpyruvate moiety of the aminocoumarin antibiotic clorobiocin) [Pojer 2003]
Variants in Streptomyces roseochromogenus subsp. oscitans: C215A (activity is comparable to that of the wild-type enzyme) [Metzger 2010]; C215S (activity is comparable to that of the wild-type enzyme) [Metzger 2010]; E281G (mutant enzyme shows 1% of wild-type activity) [Metzger 2010]; K54S (inactive mutant enzyme) [Metzger 2010]; R160A (mutant enzyme shows 17.3% of wild-type activity) [Metzger 2010]; R160Q (mutant enzyme shows 19.7% of wild-type activity) [Metzger 2010]; R66S (mutant enzyme shows 1.9% of wild-type activity) [Metzger 2010]; E281G molecular dynamics simulations [Bayse 2014]; F68S molecular dynamics simulations [Bayse 2014]
Subunits in Streptomyces roseochromogenus subsp. oscitans: x * 39900, SDS-PAGE [Keller 2006]; monomer (1 * 35600, SDS-PAGE) [Pojer 2003]; x * 35000, SDS-PAGE [Araya-Cloutier 2017]
Molecular weight in Streptomyces roseochromogenus subsp. oscitans: 39900 Da (x * 39900, SDS-PAGE) [Keller 2006]; 35600 Da (1 * 35600, SDS-PAGE) [Pojer 2003]
pH optimum in Streptomyces roseochromogenus subsp. oscitans: 7.5 (assay at) [Metzger 2010, Pojer 2003]
Temperature optimum in Streptomyces roseochromogenus subsp. oscitans: 30 °C (assay at) [Metzger 2010, Pojer 2003]
Crystal structure in Streptomyces roseochromogenus subsp. oscitans: crystals are grown by vapour diffusion. The protein crystallizes in space group I4(1)22, with unit-cell parameters a = b = 135.19, c = 98.13 A. Native data from a single crystal are recorded to a resolution of 2.2 A in-house [Keller 2006]; crystals are grown by hanging-drop vapor diffusion at 20 °C. Structure of of the apoenzyme, of CloQ complexed with 4-hydroxyphenylpyruvate, of mutant enzyme C215S complexed with 4-hydroxyphenylpyruvate and of the mutant enzyme R66S complexed with 4-hydroxyphenylpyruvate. Structure of CloQ complexed with 4-hydroxyphenylpyruvate reveals the formation of a covalent link between the substrate and Cys215 to yield a thiohemiketal species [Metzger 2010]; molecular mechanics and hybrid quantum mechanics/molecular mechanics molecular dynamics simulations. Positively charged basic residues line the inside of the beta-barrel of CloQ to activate the diphosphate leaving group to replace the function of the Mg(2+) cofactor in other APTases. The effect of the replacement of the Mg(2+) cofactor with basic residues yields a similar activation barrier for prenylation to Mg(2+)-dependent APTases like NphB. The topology of the binding pocket for 4-hydroxyphenylpyruvate is important for selective prenylation at the ortho position of the ring. Methylation at this position alters the conformation of the substrate for O-prenylation at the phenol group [Bayse 2014]
Cloning in Streptomyces roseochromogenus subsp. oscitans: overexpression in Escherichia coli [Pojer 2003]; expressed in Escherichia coli Rosetta (DE3) pLysS cells [Araya-Cloutier 2017]
Purification in Streptomyces roseochromogenus subsp. oscitans: HisTrap column chromatography [Araya-Cloutier 2017]
Substrates and products in Fischerella ambigua: dimethylallyl diphosphate + (2Z)-3-(1H-indol-3-yl)prop-2-enenitrile -> diphosphate + (2E)-3-[2-(3-methylbut-2-en-1-yl)-1H-indol-3-yl]prop-2-enenitrile + (2E)-3-[2-(3-methylbut-2-en-1-yl)-3H-indol-3-yl]prop-2-enenitrile (dimethylallyl diphosphate is preferred over geranyl diphosphate) [Wang 2018]; dimethylallyl diphosphate + hapalindole U -> diphosphate + ambiguine H [Wang 2018]; geranyl diphosphate + (2Z)-3-(1H-indol-3-yl)prop-2-enenitrile -> diphosphate + (2Z)-3-(2-[(2E)-3,7-dimethylocta-2,6-dien-1-yl]-1H-indol-3-yl)prop-2-enenitrile + (2E)-3-(2-[(2E)-3,7-dimethylocta-2,6-dien-1-yl]-3H-indol-3-yl)prop-2-enenitrile (dimethylallyl diphosphate is preferred over geranyl diphosphate) [Wang 2018]
Crystal structure in Fischerella ambigua: sitting drop vapor diffusion method, using 1.0 M sodium citrate, 0.1 M imidazole, pH 8.0 [Wang 2018]
Cloning in Fischerella ambigua: expressed in Escherichia coli BL21(DE3) cells [Wang 2018]
Purification in Fischerella ambigua: Ni-NTA column chromatography [Wang 2018]
Natural substrates and products in Streptomyces niveus 16259: dimethylallyl diphosphate + 4-hydroxyphenylpyruvate -> diphosphate + 3-dimethylallyl-4-hydroxyphenylpyruvate [Ozaki 2009]
Substrates and products in Streptomyces niveus 16259: dimethylallyl diphosphate + 1,6-dihydroxynaphthalene -> diphosphate + 1-O-dimethylallyl-1,6-dihydroxynaphthalene (49.8% yield) [Ozaki 2009]; dimethylallyl diphosphate + 2,7-dihydroxynaphthalene -> diphosphate + 1-dimethylallyl-2,7-dihydroxynaphthalene (31% yield) [Ozaki 2009]; dimethylallyl diphosphate + 4-coumarate -> diphosphate + 4-O-dimethylallylcoumarate (16.8% yield) [Ozaki 2009]; no activity with olivetol, less than 5% yield with genistein, daidzein and 1,3-dihydroxynaphthalene [Ozaki 2009]
Substrates and products in Fischerella ambigua UTEX 1903: dimethylallyl diphosphate + (2Z)-3-(1H-indol-3-yl)prop-2-enenitrile -> diphosphate + (2E)-3-[2-(3-methylbut-2-en-1-yl)-1H-indol-3-yl]prop-2-enenitrile + (2E)-3-[2-(3-methylbut-2-en-1-yl)-3H-indol-3-yl]prop-2-enenitrile (dimethylallyl diphosphate is preferred over geranyl diphosphate) [Wang 2018]; dimethylallyl diphosphate + hapalindole U -> diphosphate + ambiguine H [Wang 2018]; geranyl diphosphate + (2Z)-3-(1H-indol-3-yl)prop-2-enenitrile -> diphosphate + (2Z)-3-(2-[(2E)-3,7-dimethylocta-2,6-dien-1-yl]-1H-indol-3-yl)prop-2-enenitrile + (2E)-3-(2-[(2E)-3,7-dimethylocta-2,6-dien-1-yl]-3H-indol-3-yl)prop-2-enenitrile (dimethylallyl diphosphate is preferred over geranyl diphosphate) [Wang 2018]
Natural substrates and products in Streptomyces roseochromogenus subsp. oscitans DS 12.976: dimethylallyl diphosphate + 4-hydroxyphenylpyruvate -> diphosphate + 3-dimethylallyl-4-hydroxyphenylpyruvate (the enzyme is involved in the biosynthesis of the 3-dimethylallyl-4-hydroxyphenylpyruvate moiety of the aminocoumarin antibiotic clorobiocin) [Pojer 2003]
Substrates and products in Streptomyces roseochromogenus subsp. oscitans DS 12.976: dimethylallyl diphosphate + 4-hydroxyphenylpyruvate -> diphosphate + 3-dimethylallyl-4-hydroxyphenylpyruvate (the enzyme is specific for 4-hydroxyphenylpyruvate. CloQ does not accept prephenic acid, 4-hydroxybenzoate or 4-hydroxybenzaldehyde or as substrate. When dimethylallyl diphosphate is replaced with isopentenyl diphosphate or geranyl diphosphate, no product formation is observed) [Pojer 2003]
Natural substrates and products in Streptomyces niveus CPCC 240348: dimethylallyl diphosphate + 4-hydroxyphenylpyruvate -> diphosphate + 3-dimethylallyl-4-hydroxyphenylpyruvate [Ni 2020, Ni 2019]
Substrates and products in Streptomyces niveus CPCC 240348: dimethylallyl diphosphate + menadione hydroquinol -> diphosphate + vitamin MK1 [Ni 2020]

Enzyme: EC 2.5.1.111: 4-hydroxyphenylpyruvate 3-dimethylallyltransferase.
Class: Transferases > Transferring alkyl or aryl groups, other than methyl groups > Transferring alkyl or aryl groups, other than methyl groups (only sub-subclass identified to date)
Synonyms: 4HPP dimethylallyltransferase, apT, aromatic prenyltransferase, CloQ, FamD1, isoprenyl transferase, NovQ
KEGG pathways: Biosynthesis of secondary metabolites; Novobiocin biosynthesis
MetaCyc pathways: 4-hydroxy-3-prenylbenzoate biosynthesis
Protein in Streptomyces niveus: novQ (Q9L9F1) [Ozaki 2009, Ni 2020, Ni 2019]; studied in [Wu 2018]
Names used in Streptomyces niveus: NovQ [Ozaki 2009, Ni 2020, Ni 2019, Wu 2018]; isoprenyl transferase [Wu 2018]
Protein in Streptomyces roseochromogenus subsp. oscitans: cloQ (Q8GHB2) [Keller 2006, Freitag 2004, Metzger 2010, Pojer 2003, Bayse 2014, Araya-Cloutier 2017]
Names used in Streptomyces roseochromogenus subsp. oscitans: CloQ [Keller 2006, Freitag 2004, Metzger 2010, Pojer 2003, Bayse 2014, Araya-Cloutier 2017]; 4HPP dimethylallyltransferase [Pojer 2003]
Protein in Fischerella ambigua: ambP3 (A0A1J0AKI6) [Wang 2018]
Names used in Fischerella ambigua: apT [Wang 2018]; aromatic prenyltransferase [Wang 2018]; FamD1 [Wang 2018]
Protein in Streptomyces niveus 16259: novQ (Q9L9F1) [Ozaki 2009]
Protein in Fischerella ambigua UTEX 1903: ambP3 (A0A1J0AKI6) [Wang 2018]
Protein in Streptomyces roseochromogenus subsp. oscitans DS 12.976: cloQ (Q8GHB2) [Pojer 2003]
Protein in Streptomyces niveus CPCC 240348: novQ (Q9L9F1) [Ni 2020, Ni 2019]

References:
[Keller 2006] Keller, S.; Pojer, F.; Heide, L.; Lawson, D.M. Crystallization and preliminary X-ray analysis of the aromatic prenyltransferase CloQ from the clorobiocin biosynthetic cluster of Streptomyces roseochromogenes (2006), Acta Crystallogr. Sect. F, 62, 1153-1155.
[Freitag 2004] Freitag, A.; Galm, U.; Li, S.M.; Heide, L. New aminocoumarin antibiotics from a cloQ-defective mutant of the clorobiocin producer Streptomyces roseochromogenes DS12.976 (2004), J. Antibiot., 57, 205-209.
[Ozaki 2009] Ozaki, T.; Mishima, S.; Nishiyama, M.; Kuzuyama, T. NovQ is a prenyltransferase capable of catalyzing the addition of a dimethylallyl group to both phenylpropanoids and flavonoids (2009), J. Antibiot., 62, 385-392.
[Metzger 2010] Metzger, U.; Keller, S.; Stevenson, C.E.; Heide, L.; Lawson, D.M. Structure and mechanism of the magnesium-independent aromatic prenyltransferase CloQ from the clorobiocin biosynthetic pathway (2010), J. Mol. Biol., 404, 611-626.
[Pojer 2003] Pojer, F.; Wemakor, E.; Kammerer, B.; Chen, H.; Walsh, C.T.; Li, S.M.; Heide, L. CloQ, a prenyltransferase involved in clorobiocin biosynthesis (2003), Proc. Natl. Acad. Sci. USA, 100, 2316-2321.
[Bayse 2014] Bayse, C.A.; Merz, K.M. Mechanistic insights into Mg2+-independent prenylation by CloQ from classical molecular mechanics and hybrid quantum mechanics/molecular mechanics molecular dynamics simulations (2014), Biochemistry, 53, 5034-5041.
[Wang 2018] Wang, J.; Chen, C.C.; Yang, Y.; Liu, W.; Ko, T.P.; Shang, N.; Hu, X.; Xie, Y.; Huang, J.W.; Zhang, Y.; Guo, R.T. Structural insight into a novel indole prenyltransferase in hapalindole-type alkaloid biosynthesis (2018), Biochem. Biophys. Res. Commun., 495, 1782-1788 .
[Ni 2020] Ni, W.; Zheng, Z.; Liu, H.; Wang, P.; Wang, H.; Sun, X.; Yang, Q.; Fang, Z.; Tang, H.; Zhao, G. Combining mutagenesis on Glu281 of prenyltransferase NovQ and metabolic engineering strategies for the increased prenylated activity towards menadione (2020), Appl. Microbiol. Biotechnol., 104, 4371-4382 .
[Ni 2019] Ni, W.; Liu, H.; Wang, P.; Wang, L.; Sun, X.; Wang, H.; Zhao, G.; Zheng, Z. Evaluation of multiple fused partners on enhancing soluble level of prenyltransferase NovQ in Escherichia coli (2019), Bioprocess Biosyst. Eng., 42, 465-474 .
[Araya-Cloutier 2017] Araya-Cloutier, C.; Martens, B.; Schaftenaar, G.; Leipoldt, F.; Gruppen, H.; Vincken, J. Structural basis for non-genuine phenolic acceptor substrate specificity of Streptomyces roseochromogenes prenyltransferase CloQ from the ABBA/PT-barrel superfamily (2017), PLoS ONE, 12, e0174665 .
[Wu 2018] Wu, X.; Li, Z.; Liu, H.; Wang, P.; Wang, L.; Fang, X.; Sun, X.; Ni, W.; Yang, Q.; Zheng, Z.; Zhao, G. Synthesis of vitamin K2 by isopentenyl transferase NovA in Pichia pastoris Gpn12 (2018), Sheng Wu Gong Cheng Xue Bao, 34, 140-148 .